Glyphosate
organism not stated, Comparative Toxicogenomics Database, MeSH D000097797

Glyphosate results in decreased activity of protein:
- ACHE, GPT (PMID 11281253)

Effects on cell and tissue processes:
- Glyphosate results in decreased aromatic amino acid family biosynthetic process (PMID 27715053)
